Organism: Chlorobium phaeovibrioides (strain DSM 265 / 1930) (Prosthecochloris vibrioformis (strain DSM 265))

Sub-pathway: malonyl-CoA from acetyl-CoA
Step 1 of 1: Acetyl-coenzyme A carboxylase carboxyl transferase subunit alpha, gene accA (Cvib_1599), UniProt A4SGK0, EC 2.1.3.15
  N(6)-carboxybiotinyl-L-lysyl-[protein] + acetyl-CoA = N(6)-biotinyl-L-lysyl-[protein] + malonyl-CoA [RHEA:54728]
  Location: Cytoplasm
  Function: Component of the acetyl coenzyme A carboxylase (ACC) complex. First, biotin carboxylase catalyzes the carboxylation of biotin on its carrier protein (BCCP) and then the CO(2) group is transferred by the carboxyltransferase to acetyl-CoA to form malonyl-CoA.
  Evidence for the pathway: by sequence model
Step 1 of 1: Acetyl-coenzyme A carboxylase carboxyl transferase subunit beta, gene accD (Cvib_0422), UniProt A4SD85, EC 2.1.3.15
  N(6)-carboxybiotinyl-L-lysyl-[protein] + acetyl-CoA = N(6)-biotinyl-L-lysyl-[protein] + malonyl-CoA [RHEA:54728]
  Cofactors: Zn(2+)
  Location: Cytoplasm
  Evidence for the pathway: by sequence model

Pathway: malonyl-CoA biosynthesis (lipid metabolism) in Chlorobium phaeovibrioides (strain DSM 265 / 1930) (Prosthecochloris vibrioformis (strain DSM 265)).
